Relations of Homo sapiens ATG16L1 in PhosphoSitePlus, through Pathway Commons

ATG16L1 has its phosphorylation controlled by CHUK [PMID 21712546, 24719451, 27251275, 28082356, 31126908]; PRKACA [PMID 31580256]; ULK1 [PMID 21712546, 24719451, 27251275, 28082356, 31126908].